Reaction: Geissoschizine <-> Polyneuridine aldehyde (SABIO-RK)
Pathways: Biosynthesis of secondary metabolites; Indole alkaloid biosynthesis
KEGG Reaction: R05829